gallocatechol
Homo sapiens, Comparative Toxicogenomics Database, MeSH C057580

Gallocatechol results in increased expression of mRNA:
- ABCB11, NR0B2 (PMID 22178739)

Gallocatechol results in increased activity of protein:
- GSR (PMID 26187476)
- NR1H4 (PMID 22178739)

Gallocatechol affects the activity of protein:
- ABCC1 (PMID 15796199)

Interactions in context:
- 2-(4-morpholinyl)-8-phenyl-4H-1-benzopyran-4-one inhibits the reaction [[Gallic Acid co-treated with gallocatechol co-treated with epigallocatechin gallate co-treated with epicatechin gallate] inhibits the reaction [Hydrogen Peroxide results in decreased phosphorylation of AKT1 protein]] (PMID 29061316)
- BMAL1 protein affects the reaction [[Gallic Acid co-treated with gallocatechol co-treated with epigallocatechin gallate co-treated with epicatechin gallate] inhibits the reaction [Hydrogen Peroxide results in decreased phosphorylation of AKT1 protein]] (PMID 29061316)
- [Gallic Acid co-treated with gallocatechol co-treated with epigallocatechin gallate co-treated with epicatechin gallate] inhibits the reaction [Hydrogen Peroxide results in decreased phosphorylation of AKT1 protein] (PMID 29061316)
- 2-(4-morpholinyl)-8-phenyl-4H-1-benzopyran-4-one inhibits the reaction [[Gallic Acid co-treated with gallocatechol co-treated with epigallocatechin gallate co-treated with epicatechin gallate] inhibits the reaction [Hydrogen Peroxide results in decreased expression of BDNF protein]] (PMID 29061316)
- BMAL1 protein affects the reaction [[Gallic Acid co-treated with gallocatechol co-treated with epigallocatechin gallate co-treated with epicatechin gallate] inhibits the reaction [Hydrogen Peroxide results in decreased expression of BDNF protein]] (PMID 29061316)
- [Gallic Acid co-treated with gallocatechol co-treated with epigallocatechin gallate co-treated with epicatechin gallate] inhibits the reaction [Hydrogen Peroxide results in decreased expression of BDNF protein] (PMID 29061316)
- BMAL1 protein affects the reaction [[Gallic Acid co-treated with gallocatechol co-treated with epigallocatechin gallate co-treated with epicatechin gallate] affects the localization of NFE2L2 protein] (PMID 29061316)
- BMAL1 protein affects the reaction [[Gallic Acid co-treated with gallocatechol co-treated with epigallocatechin gallate co-treated with epicatechin gallate] inhibits the reaction [Hydrogen Peroxide results in decreased expression of BNIP3 protein]] (PMID 29061316)
- BMAL1 protein affects the reaction [[Gallic Acid co-treated with gallocatechol co-treated with epigallocatechin gallate co-treated with epicatechin gallate] inhibits the reaction [Hydrogen Peroxide results in decreased expression of COX2 protein]] (PMID 29061316)
- BMAL1 protein affects the reaction [[Gallic Acid co-treated with gallocatechol co-treated with epigallocatechin gallate co-treated with epicatechin gallate] inhibits the reaction [Hydrogen Peroxide results in decreased expression of COX4 protein]] (PMID 29061316)
- BMAL1 protein affects the reaction [[Gallic Acid co-treated with gallocatechol co-treated with epigallocatechin gallate co-treated with epicatechin gallate] inhibits the reaction [Hydrogen Peroxide results in decreased expression of COX6C mRNA]] (PMID 29061316)
- BMAL1 protein affects the reaction [[Gallic Acid co-treated with gallocatechol co-treated with epigallocatechin gallate co-treated with epicatechin gallate] inhibits the reaction [Hydrogen Peroxide results in decreased expression of DNM1 protein]] (PMID 29061316)
- BMAL1 protein affects the reaction [[Gallic Acid co-treated with gallocatechol co-treated with epigallocatechin gallate co-treated with epicatechin gallate] inhibits the reaction [Hydrogen Peroxide results in decreased expression of FIS1 protein]] (PMID 29061316)
- BMAL1 protein affects the reaction [[Gallic Acid co-treated with gallocatechol co-treated with epigallocatechin gallate co-treated with epicatechin gallate] inhibits the reaction [Hydrogen Peroxide results in decreased expression of MFN1 protein]] (PMID 29061316)
- BMAL1 protein affects the reaction [[Gallic Acid co-treated with gallocatechol co-treated with epigallocatechin gallate co-treated with epicatechin gallate] inhibits the reaction [Hydrogen Peroxide results in decreased expression of ND1 protein]] (PMID 29061316)
- BMAL1 protein affects the reaction [[Gallic Acid co-treated with gallocatechol co-treated with epigallocatechin gallate co-treated with epicatechin gallate] inhibits the reaction [Hydrogen Peroxide results in decreased expression of NDUFS1 mRNA]] (PMID 29061316)
- BMAL1 protein affects the reaction [[Gallic Acid co-treated with gallocatechol co-treated with epigallocatechin gallate co-treated with epicatechin gallate] inhibits the reaction [Hydrogen Peroxide results in decreased expression of UQCRC2 protein]] (PMID 29061316)
- BMAL1 protein affects the reaction [[Gallic Acid co-treated with gallocatechol co-treated with epigallocatechin gallate co-treated with epicatechin gallate] inhibits the reaction [Hydrogen Peroxide results in decreased phosphorylation of CREB1 protein]] (PMID 29061316)
- BMAL1 protein affects the reaction [[Gallic Acid co-treated with gallocatechol co-treated with epigallocatechin gallate co-treated with epicatechin gallate] results in increased expression of HMOX1 protein] (PMID 29061316)
- BMAL1 protein affects the reaction [[Gallic Acid co-treated with gallocatechol co-treated with epigallocatechin gallate co-treated with epicatechin gallate] results in increased expression of NQO1 protein] (PMID 29061316)
- [Gallic Acid co-treated with gallocatechol co-treated with epigallocatechin gallate co-treated with epicatechin gallate] affects the reaction [Hydrogen Peroxide affects the expression of BMAL1 mRNA] (PMID 29061316)
- [Gallic Acid co-treated with gallocatechol co-treated with epigallocatechin gallate co-treated with epicatechin gallate] affects the reaction [Hydrogen Peroxide affects the expression of BMAL1 protein] (PMID 29061316)
- [Gallic Acid co-treated with gallocatechol co-treated with epigallocatechin gallate co-treated with epicatechin gallate] inhibits the reaction [Hydrogen Peroxide results in decreased expression of BNIP3 protein] (PMID 29061316)
- [Gallic Acid co-treated with gallocatechol co-treated with epigallocatechin gallate co-treated with epicatechin gallate] affects the reaction [Hydrogen Peroxide affects the expression of CLOCK mRNA] (PMID 29061316)
- [Gallic Acid co-treated with gallocatechol co-treated with epigallocatechin gallate co-treated with epicatechin gallate] affects the reaction [Hydrogen Peroxide affects the expression of CLOCK protein] (PMID 29061316)
- [Gallic Acid co-treated with gallocatechol co-treated with epigallocatechin gallate co-treated with epicatechin gallate] inhibits the reaction [Hydrogen Peroxide results in decreased expression of COX2 protein] (PMID 29061316)
- [Gallic Acid co-treated with gallocatechol co-treated with epigallocatechin gallate co-treated with epicatechin gallate] inhibits the reaction [Hydrogen Peroxide results in decreased expression of COX4 protein] (PMID 29061316)
- [Gallic Acid co-treated with gallocatechol co-treated with epigallocatechin gallate co-treated with epicatechin gallate] inhibits the reaction [Hydrogen Peroxide results in decreased expression of COX6C mRNA] (PMID 29061316)
- 2-(4-morpholinyl)-8-phenyl-4H-1-benzopyran-4-one inhibits the reaction [[Gallic Acid co-treated with gallocatechol co-treated with epigallocatechin gallate co-treated with epicatechin gallate] inhibits the reaction [Hydrogen Peroxide results in decreased phosphorylation of CREB1 protein]] (PMID 29061316)
- [Gallic Acid co-treated with gallocatechol co-treated with epigallocatechin gallate co-treated with epicatechin gallate] inhibits the reaction [Hydrogen Peroxide results in decreased phosphorylation of CREB1 protein] (PMID 29061316)
- [Gallic Acid co-treated with gallocatechol co-treated with epigallocatechin gallate co-treated with epicatechin gallate] affects the reaction [Hydrogen Peroxide affects the expression of CRY1 mRNA] (PMID 29061316)
- [Gallic Acid co-treated with gallocatechol co-treated with epigallocatechin gallate co-treated with epicatechin gallate] affects the reaction [Hydrogen Peroxide affects the expression of CRY2 mRNA] (PMID 29061316)
- [Gallic Acid co-treated with gallocatechol co-treated with epigallocatechin gallate co-treated with epicatechin gallate] inhibits the reaction [Hydrogen Peroxide results in decreased expression of DNM1L protein] (PMID 29061316)
- [Gallic Acid co-treated with gallocatechol co-treated with epigallocatechin gallate co-treated with epicatechin gallate] inhibits the reaction [Hydrogen Peroxide results in decreased expression of FIS1 protein] (PMID 29061316)
- [Gallic Acid co-treated with gallocatechol co-treated with epigallocatechin gallate co-treated with epicatechin gallate] results in increased expression of HMOX1 protein (PMID 29061316)
- [epigallocatechin gallate co-treated with gallocatechol co-treated with epicatechin gallate co-treated with Catechin analog] inhibits the reaction [Lipopolysaccharides results in increased secretion of IL1B protein] (PMID 26187476)
- [epigallocatechin gallate co-treated with gallocatechol co-treated with epicatechin gallate co-treated with Catechin analog] inhibits the reaction [Lipopolysaccharides results in increased secretion of IL6 protein] (PMID 26187476)
- gallocatechol inhibits the reaction [Lipopolysaccharides results in increased secretion of IL6 protein] (PMID 26187476)
- [Gallic Acid co-treated with gallocatechol co-treated with epigallocatechin gallate co-treated with epicatechin gallate] inhibits the reaction [Hydrogen Peroxide results in decreased expression of MFN1 protein] (PMID 29061316)
- [epigallocatechin gallate co-treated with gallocatechol co-treated with epicatechin gallate co-treated with Catechin analog] inhibits the reaction [Tetradecanoylphorbol Acetate results in increased expression of MPO protein] (PMID 26187476)
- gallocatechol inhibits the reaction [Tetradecanoylphorbol Acetate results in increased expression of MPO protein] (PMID 26187476)
- [Gallic Acid co-treated with gallocatechol co-treated with epigallocatechin gallate co-treated with epicatechin gallate] inhibits the reaction [Hydrogen Peroxide results in decreased expression of ND1 protein] (PMID 29061316)
- [Gallic Acid co-treated with gallocatechol co-treated with epigallocatechin gallate co-treated with epicatechin gallate] inhibits the reaction [Hydrogen Peroxide results in decreased expression of NDUFS1 mRNA] (PMID 29061316)
- [Gallic Acid co-treated with gallocatechol co-treated with epigallocatechin gallate co-treated with epicatechin gallate] affects the localization of NFE2L2 protein (PMID 29061316)
- [epigallocatechin gallate co-treated with gallocatechol co-treated with epicatechin gallate co-treated with Catechin analog] inhibits the reaction [Tetradecanoylphorbol Acetate results in increased expression of NOS2 protein] (PMID 26187476)
- [Gallic Acid co-treated with gallocatechol co-treated with epigallocatechin gallate co-treated with epicatechin gallate] results in increased expression of NQO1 protein (PMID 29061316)
- [epicatechin gallate co-treated with gallocatechol] results in increased activity of NR1H4 protein (PMID 22178739)
- [epigallocatechin gallate co-treated with gallocatechol] results in increased activity of NR1H4 protein (PMID 22178739)
- [Gallic Acid co-treated with gallocatechol co-treated with epigallocatechin gallate co-treated with epicatechin gallate] affects the reaction [Hydrogen Peroxide affects the expression of PER1 mRNA] (PMID 29061316)
- [Gallic Acid co-treated with gallocatechol co-treated with epigallocatechin gallate co-treated with epicatechin gallate] affects the reaction [Hydrogen Peroxide affects the expression of PER2 mRNA] (PMID 29061316)
- [epigallocatechin gallate co-treated with gallocatechol co-treated with epicatechin gallate co-treated with Catechin analog] inhibits the reaction [Tetradecanoylphorbol Acetate results in increased expression of RELA protein] (PMID 26187476)
- gallocatechol inhibits the reaction [Tetradecanoylphorbol Acetate results in increased expression of RELA protein] (PMID 26187476)
- [Gallic Acid co-treated with gallocatechol co-treated with epigallocatechin gallate co-treated with epicatechin gallate] affects the reaction [Hydrogen Peroxide affects the expression of SIRT1 protein] (PMID 29061316)
- [epigallocatechin gallate co-treated with gallocatechol co-treated with epicatechin gallate co-treated with Catechin analog] results in increased activity of SOD2 protein (PMID 26187476)
- [epigallocatechin gallate co-treated with gallocatechol co-treated with epicatechin gallate co-treated with Catechin analog] inhibits the reaction [Tetradecanoylphorbol Acetate results in increased expression of TLR4 protein] (PMID 26187476)
- gallocatechol inhibits the reaction [Tetradecanoylphorbol Acetate results in increased expression of TLR4 protein] (PMID 26187476)
- [epigallocatechin gallate co-treated with gallocatechol co-treated with epicatechin gallate co-treated with Catechin analog] inhibits the reaction [Lipopolysaccharides results in increased secretion of TNF protein] (PMID 26187476)
- gallocatechol inhibits the reaction [Lipopolysaccharides results in increased secretion of TNF protein] (PMID 26187476)
- [Gallic Acid co-treated with gallocatechol co-treated with epigallocatechin gallate co-treated with epicatechin gallate] inhibits the reaction [Hydrogen Peroxide results in decreased expression of UQCRC2 protein] (PMID 29061316)

Effects on cell and tissue processes:
- BMAL1 protein affects the reaction [[Gallic Acid co-treated with gallocatechol co-treated with epigallocatechin gallate co-treated with epicatechin gallate] inhibits the reaction [Hydrogen Peroxide results in increased apoptotic process]], in Neurons, Cell Line, Tumor (PMID 29061316)
- [Gallic Acid co-treated with gallocatechol co-treated with epigallocatechin gallate co-treated with epicatechin gallate] inhibits the reaction [Hydrogen Peroxide results in increased apoptotic process], in Neurons, Cell Line, Tumor (PMID 29061316)
- [Gallic Acid co-treated with gallocatechol co-treated with epigallocatechin gallate co-treated with epicatechin gallate] inhibits the reaction [Hydrogen Peroxide results in decreased ATP biosynthetic process], in Neurons, Cell Line, Tumor (PMID 29061316)
- [Gallic Acid co-treated with gallocatechol co-treated with epigallocatechin gallate co-treated with epicatechin gallate] inhibits the reaction [Hydrogen Peroxide affects calcium ion homeostasis], in Neurons, Cell Line, Tumor (PMID 29061316)
- [epigallocatechin gallate co-treated with gallocatechol co-treated with epicatechin gallate co-treated with Catechin analog] inhibits the reaction [Tetradecanoylphorbol Acetate results in increased hypochlorous acid biosynthetic process], in Neutrophils, Cells, Cultured (PMID 26187476)
- gallocatechol inhibits the reaction [Tetradecanoylphorbol Acetate results in increased hypochlorous acid biosynthetic process], in Neutrophils, Cells, Cultured (PMID 26187476)
- gallocatechol affects import into cell, in Caco-2 Cells (PMID 32827518)
- [gallocatechol affects import into cell] which results in decreased import of Ticagrelor, in Caco-2 Cells (PMID 32827518)
- gallocatechol results in increased negative regulation of cell migration, in A549 Cells (PMID 28371048)
- gallocatechol results in increased negative regulation of cell motility, in A549 Cells (PMID 28371048)
- [gallocatechol results in increased negative regulation of extracellular matrix disassembly] which results in increased negative regulation of cell motility, in A549 Cells (PMID 28371048)
- gallocatechol results in increased negative regulation of extracellular matrix disassembly, in A549 Cells (PMID 28371048)
- [epigallocatechin gallate co-treated with gallocatechol co-treated with epicatechin gallate co-treated with Catechin analog] results in increased negative regulation of hydrogen peroxide biosynthetic process, in Neutrophils, Cells, Cultured (PMID 26187476)
- gallocatechol results in increased negative regulation of hydrogen peroxide biosynthetic process, in Neutrophils, Cells, Cultured (PMID 26187476)
- gallocatechol results in increased positive regulation of cell death, in Neutrophils, Cells, Cultured (PMID 26187476)
- [epigallocatechin gallate co-treated with gallocatechol co-treated with epicatechin gallate co-treated with Catechin analog] inhibits the reaction [Tetradecanoylphorbol Acetate results in increased positive regulation of hydrogen peroxide biosynthetic process], in Neutrophils, Cells, Cultured (PMID 26187476)
- gallocatechol inhibits the reaction [Tetradecanoylphorbol Acetate results in increased positive regulation of hydrogen peroxide biosynthetic process], in Neutrophils, Cells, Cultured (PMID 26187476)
- [epigallocatechin gallate co-treated with gallocatechol co-treated with epicatechin gallate co-treated with Catechin analog] inhibits the reaction [N-Formylmethionine Leucyl-Phenylalanine results in increased positive regulation of neutrophil chemotaxis], in Neutrophils, Cells, Cultured (PMID 26187476)
- [epigallocatechin gallate co-treated with gallocatechol co-treated with epicatechin gallate co-treated with Catechin analog] inhibits the reaction [Lipopolysaccharides results in increased positive regulation of nitric oxide biosynthetic process], in Neutrophils, Cells, Cultured (PMID 26187476)
- gallocatechol inhibits the reaction [Lipopolysaccharides results in increased positive regulation of nitric oxide biosynthetic process], in Neutrophils, Cells, Cultured (PMID 26187476)
- [epigallocatechin gallate co-treated with gallocatechol co-treated with epicatechin gallate co-treated with Catechin analog] promotes the reaction [Zymosan results in increased positive regulation of phagocytosis], in Neutrophils, Cells, Cultured (PMID 26187476)
- [epigallocatechin gallate co-treated with gallocatechol co-treated with epicatechin gallate co-treated with Catechin analog] promotes the reaction [N-Formylmethionine Leucyl-Phenylalanine results in increased positive regulation of release of sequestered calcium ion into cytosol], in Neutrophils, Cells, Cultured (PMID 26187476)
- [epigallocatechin gallate co-treated with gallocatechol co-treated with epicatechin gallate co-treated with Catechin analog] inhibits the reaction [Tetradecanoylphorbol Acetate results in increased positive regulation of superoxide anion generation], in Neutrophils, Cells, Cultured (PMID 26187476)
- [epigallocatechin gallate co-treated with gallocatechol co-treated with epicatechin gallate co-treated with Catechin analog] inhibits the reaction [Zymosan results in increased positive regulation of superoxide anion generation], in Neutrophils, Cells, Cultured (PMID 26187476)
- gallocatechol inhibits the reaction [Tetradecanoylphorbol Acetate results in increased positive regulation of superoxide anion generation], in Neutrophils, Cells, Cultured (PMID 26187476)
- [epigallocatechin gallate co-treated with gallocatechol co-treated with epicatechin gallate co-treated with Catechin analog] results in increased positive regulation of superoxide dismutase activity, in Neutrophils, Cells, Cultured (PMID 26187476)
- BMAL1 protein affects the reaction [[Gallic Acid co-treated with gallocatechol co-treated with epigallocatechin gallate co-treated with epicatechin gallate] inhibits the reaction [Hydrogen Peroxide results in increased reactive oxygen species biosynthetic process]], in Neurons, Cell Line, Tumor (PMID 29061316)
- [Gallic Acid co-treated with gallocatechol co-treated with epigallocatechin gallate co-treated with epicatechin gallate] inhibits the reaction [Hydrogen Peroxide results in increased reactive oxygen species biosynthetic process], in Neurons, Cell Line, Tumor (PMID 29061316)
- BMAL1 protein affects the reaction [[Gallic Acid co-treated with gallocatechol co-treated with epigallocatechin gallate co-treated with epicatechin gallate] inhibits the reaction [Hydrogen Peroxide affects regulation of mitochondrial membrane potential]], in Neurons, Cell Line, Tumor (PMID 29061316)
- [Gallic Acid co-treated with gallocatechol co-treated with epigallocatechin gallate co-treated with epicatechin gallate] inhibits the reaction [Hydrogen Peroxide affects regulation of mitochondrial membrane potential], in Neurons, Cell Line, Tumor (PMID 29061316)
- gallocatechol results in decreased wound healing, spreading of cells, in MCF-7 Cells (PMID 31601896)
- gallocatechol results in decreased wound healing, spreading of cells, in MDA-MB-231 Cells (PMID 31601896)
